APC/C:Cdc20 mediated degradation of Cyclin B

Organism: Homo sapiens
Source: Reactome R-HSA-174048; GO: anaphase-promoting complex-dependent catabolic process (GO:0031145)

Parent pathway: APC/C:Cdc20 mediated degradation of mitotic proteins

The degradation of cyclin B1, which appears to occur at the mitotic spindle, is delayed until the metaphase /anaphase transition by the spindle assembly checkpoint and is required in order for sister chromatids to separate (Geley et al. 2001;Hagting et al, 2002).
Evidence (PubMed): 12070128, 11285280

Steps in order:

Step 1. Association of Cyclin B:Cdc2 with Cdc20:APC/C complex
Cyclin B is believed to be recognized by the APC/C:Cdc20 complex through its D-box sequence.
Inputs: CCNB1:p-T161-CDK1 + CDC20:p-APC/C
Outputs: Cdc20:phospho-APC/C:Cyclin B:Cdc2 complex
Location: cytosol
Where:
  CCNB1:p-T161-CDK1 = complex of CCNB1, p-T161-CDK1
  p-T161-CDK1: with O-phospho-L-threonine at 161
  CDC20:p-APC/C = complex of CDC20, phosphorylated anaphase promoting complex (APC/C)
  phosphorylated anaphase promoting complex (APC/C) = complex of UBE2C, UBE2S, ANAPC4, ANAPC10, ANAPC16, CDC16, UBE2D1, ANAPC15, ANAPC2, ANAPC1, UBE2E1, ANAPC7, CDC27, CDC23, Cdc26, ANAPC11, ANAPC5
  Cdc20:phospho-APC/C:Cyclin B:Cdc2 complex = complex of CCNB1:p-T161-CDK1, CDC20:p-APC/C
Evidence (PubMed): 11285280
Follows, from another pathway: Dephosphorylation of nuclear Cyclin B1:phospho-Cdc2 (Thr 14, Tyr15) complexes by Cdc25 phosphatases (in Cyclin A/B1/B2 associated events during G2/M transition); Activation of APC/C:Cdc20 by dissociation of Cdc20:phospho-APC/C from Cdc20:phospho-APC/C:Mad2:Bub3:BubR1 (in APC/C:Cdc20 mediated degradation of mitotic proteins)
Next: step 2

Step 2. Ubiquitination of Cyclin B by phospho-APC/C:Cdc20 complex
At the beginning of this reaction, 1 molecule of 'Cdc20:phospho-APC/C:Cyclin B:Cdc2 complex', and 3 molecules of 'ubiquitin' are present. At the end of this reaction, 1 molecule of 'multiubiquitinated Cyclin B:Cdc2:Cdc20:phospho-APC/C complex' is present.
This reaction takes place in the 'cytosol' and is mediated by the 'ubiquitin-protein ligase activity' of 'Cdc20:Phospho-APC/C'.
Inputs: Cdc20:phospho-APC/C:Cyclin B:Cdc2 complex + 4 ubiquitin
Outputs: multiubiquitinated Cyclin B:Cdc2:Cdc20:phospho-APC/C complex
Location: cytosol
Catalyst: Cdc20:phospho-APC/C:Cyclin B:Cdc2 complex, ubiquitin-protein transferase activity (active unit: phosphorylated anaphase promoting complex (APC/C)) (EC 6.3.2.19)
Where:
  ubiquitin = any of RPS27A(1-76), UBA52(1-76), UBB(1-76), UBB(77-152), UBB(153-228), UBC(1-76), UBC(77-152), UBC(153-228), UBC(229-304), UBC(305-380), UBC(381-456), UBC(457-532), UBC(533-608), UBC(609-684)
  multiubiquitinated Cyclin B:Cdc2:Cdc20:phospho-APC/C complex = complex of Cdc20:phospho-APC/C:Cyclin B:Cdc2 complex, 4 ubiquitin
Evidence (PubMed): 11285280
Next: step 3

Step 3. Degradation of multiubiquitinated Cyclin B
Mulitubiquitinated Cyclin B is targeted for degradation by the 26S proteasome.
Inputs: multiubiquitinated Cyclin B:Cdc2:Cdc20:phospho-APC/C complex
Outputs: CDC20:p-APC/C + p-T161-CDK1 + 4 ubiquitin
Location: cytosol
Evidence (PubMed): 11285280
Leads on, in another pathway, to: Dissociation of Cdc20 from APC/C complex (in Conversion from APC/C:Cdc20 to APC/C:Cdh1 in late anaphase)

Participating genes (24): ANAPC1, ANAPC10, ANAPC11, ANAPC15, ANAPC16, ANAPC2, ANAPC4, ANAPC5, ANAPC7, CCNB1, CDC16, CDC20, CDC23, CDC26, CDC27, CDK1, RPS27A, UBA52, UBB, UBC, UBE2C, UBE2D1, UBE2E1, UBE2S